A compound

Properties:
Formula: C8H12N2O2
Exact mass: 168.0899
Mol weight: 168.19

Reactions:
this compound + H2O + Oxygen <=> Pyridoxal + Ammonia + Hydrogen peroxide (R01710, EC 1.4.3.5)
this compound + Pyruvate <=> Pyridoxal + L-Alanine (R01712, EC 2.6.1.30)
this compound + Oxaloacetate <=> Pyridoxal + L-Aspartate (R01713, EC 2.6.1.31)
ATP + this compound <=> ADP + Pyridoxamine phosphate (R02493, EC 2.7.1.35)
this compound + Orthophosphate <=> Pyridoxamine phosphate + H2O (R02494, EC 3.1.3.74)
this compound + 2-Oxoglutarate <=> Pyridoxal + D-Glutamate (R05839, EC 2.6.1.54)

Pathways:
Vitamin B6 metabolism (map00750)
Metabolic pathways (map01100)
Microbial metabolism in diverse environments (map01120)
Vitamin digestion and absorption (map04977)

Classification:
Compounds with biological roles > Vitamins and cofactors > Vitamins > Water-soluble vitamins
Risk category of Japanese OTC drugs > Third-class OTC drugs > Inorganic and organic chemicals > Pyridoxine hydrochloride

Name of this compound: Pyridoxamine
KEGG compound C00534
Also called: PM

Cross-references:
CAS: 85-87-0
PubChem: 3816
ChEBI: 16410
KNApSAcK: C00007504
PDB-CCD: PXM[PDBj]
J-GLOBAL: J3.891A
